Diketol (cpd16297) in ModelSEED biochemistry

formula C27H42O3, charge 0, mass 414.0; SMILES CC(C)CCC[C@@H](C)[C@H]1CC[C@@]2(O)C3=CC(=O)[C@@H]4CC(=O)CC[C@]4(C)[C@H]3CC[C@]12C; InChIKey AJPPBYXIXOLGAV-QHKDMNIJSA-N

Synonyms: 14alpha-Hydroxy-5beta-cholest-7-ene-3,6-dione; 3-dehydro-2,22,25-deoxyecdysone; 3-dehydro-2,22,25-trideoxyecdysone; 5beta-diketol

KEGG C16509; MetaCyc CPD-15500

Formed in:
- Provitamin D3 => Diketol (rxn11518)
- 3beta,5beta-Ketodiol => 2 H+ + Diketol (rxn11523)
- NADPH + H+ + 14alpha-hydroxy-cholesta-4,7-diene-3,6-dione <=> NADP + Diketol (rxn46190)
Consumed in:
- Diketol => 2,22-Dideoxy-3-dehydroecdysone (rxn11522)
- O2 + Diketol + Reduced-Flavoproteins <=> H2O + H+ + 2,22-Dideoxy-3-dehydroecdysone + Oxidized-Flavoproteins (rxn42414)
- Diketol + Donor-H2 <=> 3beta,5beta-Ketodiol + Acceptor (rxn47867)